Coenzyme A biosynthesis in Borreliella burgdorferi (strain ZS7) (Borrelia burgdorferi)

Class: Cofactor biosynthesis

Sub-pathway: CoA from (R)-pantothenate
Step 4 of 5: Phosphopantetheine adenylyltransferase, gene coaD (BbuZS7_0723), UniProt B7J0E9, EC 2.7.7.3
  (R)-4'-phosphopantetheine + ATP + H(+) = 3'-dephospho-CoA + diphosphate [RHEA:19801]
  Cofactors: Mg(2+)
  Location: Cytoplasm
  Evidence for the pathway: by sequence model
